Reaction: sucrose:phosphate alpha-D-glucosyltransferase
KEGG reaction R00803

Equation:
Sucrose + Orthophosphate <=> D-Fructose + D-Glucose 1-phosphate

Compounds:
* Orthophosphate (C00009, H3PO4)
* Sucrose (C00089, C12H22O11)
* D-Fructose (C00095, C6H12O6)
* D-Glucose 1-phosphate (C00103, C6H13O9P)

Substrate-product pairs:
* Sucrose / D-Fructose (RC00028)

Pathways:
* Starch and sucrose metabolism (map00500)
* Metabolic pathways (map01100)

Enzymes:
* sucrose phosphorylase (EC 2.4.1.7)

Orthologs:
* sucrose phosphorylase (gtfA, sucP, K00690)

Comment:
* Same as: R06034

Cross-references:
* RHEA: 24051
